Enzyme class EC 4.3.99.-: Lyases > Carbon-nitrogen lyases > Other carbon-nitrogen lyases

Members:

- EC 4.3.99.1: Transferred entry: 4.2.1.104 (cyanase)
- EC 4.3.99.2: Transferred entry: 7.2.4.1 (carboxybiotin decarboxylase)
- EC 4.3.99.3: 7-carboxy-7-deazaguanine synthase. 6-carboxy-5,6,7,8-tetrahydropterin + H(+) = 7-carboxy-7-carbaguanine + NH4(+)
- EC 4.3.99.4: choline trimethylamine-lyase. choline = trimethylamine + acetaldehyde
- EC 4.3.99.5: nitrosuccinate lyase. 2-nitrobutanedioate = fumarate + nitrite + H(+)
